Scheme of the mechanisms underlying chemotherapy-induced peripheral neuropathy (CIPN) in mice treated with paclitaxel (A) or oxaliplatin (B)
Role of HMGB1 in Chemotherapy-Induced Peripheral Neuropathy. Fumiko Sekiguchi, et al. Int J Mol Sci. 2021 Jan;22(1):367. PMC7796379, F2

Scheme of the mechanisms underlying chemotherapy-induced peripheral neuropathy (CIPN) in mice treated with paclitaxel (A) or oxaliplatin (B). (A) Paclitaxel causes macrophage (Mφ) accumulation in the dorsal root ganglion (DRG) and sciatic nerves (primary sensory neurons) and upregulates histone acetyltransferases (HATs) via the ROS/p38MAPK/NF-κB pathway, resulting in acetylation and cytoplasmic translocation of nuclear HMGB1 followed by its secretion. Unknown humoral factors released from neurons in response to paclitaxel promote the HMGB1 release from Mφ. The secreted HMGB1 causes neuronal excitation through activation of RAGE, TLR4, and the CXCL12/CXCR4 axis, leading to CIPN characterized by pain or numbness. TMα prevents CIPN following paclitaxel treatment by degrading extracellular HMGB1 in a thrombin (TB)-dependent manner. (B) Oxaliplatin induces HMGB1 release possibly from multiple cells including Schwann cells, leading to CIPN through neuronal sensitization via activation of RAGE, TLR4, and CXCL12/CXCR4 pathways. Exogenously applied TMα and endothelial TM accelerate thrombin-induced degradation of HMGB1, thereby reducing the CIPN induced by oxaliplatin. Anticoagulants such as dabigatran, argatroban, warfarin, and rivaroxaban reduce the thrombin-dependent degradation of HMGB1 by TM and TMα, thereby aggravating CIPN and cancelling the anti-CIPN effect of TMα.

Text mining of the figure suggests these Homo sapiens genes: HMGB1, CXCL12, CXCR4, TLR4, APC, TAF1A, PC
